hsa-miR-647
Homo sapiens, miRTarBase

Content: experimentally tested microRNA to target interactions; genes are those of the organism named

Repressed targets with strong evidence (1):
- ANK2 (ankyrin 2): Microarray, qRT-PCR, Western blot; PMID 28098914

Weak evidence from HITS-CLIP, PMID 19536157 (5):
- C1orf52 (chromosome 1 open reading frame 52)
- NIPBL (NIPBL cohesin loading factor)
- RAD50 (RAD50 double strand break repair protein)
- STX6 (syntaxin 6)
- ZNF85 (zinc finger protein 85)

Weak evidence from HITS-CLIP, PMID 23313552 (9):
PLEKHA8, FKBP15, HNRNPA1L2, PRKCA, HNRNPA1, ZNF33A, PCSK6, ZNF426, SLC5A5

Weak evidence from HITS-CLIP, PMID 23824327 (13):
SRRM4, FBXW8, TIAL1, MAGI3, MSH5, KLHL40, GDE1, PTGIS, TAF1, ZNF284, ZNF610, PSD4, STX7

Weak evidence from HITS-CLIP, PMID 27418678 (2):
- CACNA1A (calcium voltage-gated channel subunit alpha1 A)
- NCOA1 (nuclear receptor coactivator 1)

Weak evidence from PAR-CLIP, PMID 20371350 (4):
PTBP1, SECISBP2L, SPRED2, VAV3

Weak evidence from PAR-CLIP, PMID 22012620 (4):
- CCN1 (cellular communication network factor 1)
- SLC1A7 (solute carrier family 1 member 7)
- TRIM4 (tripartite motif containing 4)
- SMG1 (SMG1 nonsense mediated mRNA decay associated PI3K related kinase)

Weak evidence from PAR-CLIP, PMID 22100165 (1):
SGCD

Weak evidence from PAR-CLIP, PMID 23446348 (6):
- ADAP1 (ArfGAP with dual PH domains 1)
- GIGYF1 (GRB10 interacting GYF protein 1)
- HNRNPF (heterogeneous nuclear ribonucleoprotein F)
- IL5 (interleukin 5)
- RTL8A (retrotransposon Gag like 8A)
- SV2B (synaptic vesicle glycoprotein 2B)

Weak evidence from PAR-CLIP, PMID 23592263 (7):
- DAB2 (DAB adaptor protein 2)
- IRAG1 (inositol 1,4,5-triphosphate receptor associated 1)
- MAZ (MYC associated zinc finger protein)
- SLC25A25 (solute carrier family 25 member 25)
- SUPT16H (SPT16 homolog, facilitates chromatin remodeling subunit)
- TMED10 (transmembrane p24 trafficking protein 10)
- ZNF644 (zinc finger protein 644)

Weak evidence from PAR-CLIP, PMID 26701625 (5):
- SLC7A5 (solute carrier family 7 member 5)
- SDHAF2 (succinate dehydrogenase complex assembly factor 2)
- LMNB2 (lamin B2)
- ZNF609 (zinc finger protein 609)
- NFIX (nuclear factor I X)

Weak evidence from PAR-CLIP, PMID 27292025 (1):
- ITGA3 (integrin subunit alpha 3)
